3 reactions in ModelSEED biochemistry, ordered through shared intermediates.

1. Nitrate + Reduced-cytochromes <=> Nitrite + Oxidized-cytochromes
  respiratory nitrate reductase, rxn20277; EC 1.9.6.1
2. 2 H2O + NH3 + 6 Cytochromes-C-Oxidized <=> 7 H+ + Nitrite + 6 Cytochromes-C-Reduced
  nitrite reductase (cytochrome, ammonia-forming), rxn17263; EC 1.7.2.2
3. 3 H+ + Nitrate + 2 Cytochromes-C-Reduced <=> H2O + Nitrite + 2 Cytochromes-C-Oxidized
  unnamed reaction, rxn47760; EC 1.9.6.1

These steps belong to the MetaCyc pathway nitrate reduction IV (dissimilatory).
Classes: Nitrate Reduction; Nitrogen Compound Metabolism; Anaerobic Respiration; ; Inorganic Nutrient Metabolism; Generation of Precursor Metabolite and Energy; Degradation/Utilization/Assimilation